# GlvR - Staphylococcaceae

Organism: Staphylococcaceae
Source: RegPrecise 3
Regulator type: Transcription factor
Regulation mode: activator
Genomes: Staphylococcus aureus subsp. aureus N315 (1 genes); Staphylococcus epidermidis ATCC 12228 (1 genes); Staphylococcus haemolyticus JCSC1435 (1 genes); Staphylococcus saprophyticus subsp. saprophyticus ATCC 15305 (1 genes); Staphylococcus capitis SK14 (1 genes)
Most common sites: TGAAAAAATTTTCACTATATGAAAA, TGAAAATATTTTCTTTATATGAAAA, TGAAAATATTTTCATGTATAGAAAA, TGAAAATATTTTCAACTTTTGAAAA, TGAAAAAATTTCCGTTCAATGAAAA

Regulated gene orthologs, most conserved first:
- glvC (maltose-specific PTS system, IIBC component): 5 of 5 genomes (SA2114, SE1897, SH0732, SSP0583, STACA0001_1166)

Biological process: Maltose utilization
Effector: Maltose-6-phosphate
Regulator family: RpiR
